SLM3 (SGD:S000002191)
GO-CAM causal activity model. Organism: Saccharomyces cerevisiae S288C.

Annotated activities:
- SLM3 acts in mitochondrial tRNA wobble position uridine thiolation [mutant phenotype: PMID 15509579]
- SLM3 has tRNA-uridine 2-sulfurtransferase activity [mutant phenotype: PMID 15509579]
Other statements:
- SLM3 (located in mitochondrion) [high throughput direct assay: PMID 14562095]